An overview of metabolic pathway gene inactivation
Advancements in genetic engineering for enhanced Polyhydroxyalkanoates (PHA) production: a comprehensive review of metabolic pathway manipulation and gene deletion strategies. Raghavendra Paduvari, et al. Bioengineered. 2025 Jan 30;16(1). PMC11784650, F3

An overview of metabolic pathway gene inactivation. The cross marks indicate gene inactivation and tick marks indicate gene overexpression
